Left side:
- a quinone [1,4-benzoquinones]: CHEBI:132124; formula C6O2R4, charge 0; SMILES [1*]C1=C([2*])C(=O)C([3*])=C([4*])C1=O
- NADPH [NADPH(4−)]: CHEBI:57783; formula C21H26N7O17P3, charge -4; SMILES NC(=O)C1=CN([C@@H]2O[C@H](COP(=O)([O-])OP(=O)([O-])OC[C@H]3O[C@@H](n4cnc5c(N)ncnc54)[C@H](OP(=O)([O-])[O-])[C@@H]3O)[C@@H](O)[C@H]2O)C=CC1
- 5 x H(+) [hydron] (inside): CHEBI:15378; formula H, charge 1; SMILES [H+]
Right side:
- a quinol [hydroquinones]: CHEBI:24646; formula C6H2O2R4, charge 0; SMILES [1*]c1c([2*])c(O)c([3*])c([4*])c1O
- NADP(+) [NADP(3−)]: CHEBI:58349; formula C21H25N7O17P3, charge -3; SMILES NC(=O)c1ccc[n+]([C@@H]2O[C@H](COP(=O)([O-])OP(=O)([O-])OC[C@H]3O[C@@H](n4cnc5c(N)ncnc54)[C@H](OP(=O)([O-])[O-])[C@@H]3O)[C@@H](O)[C@H]2O)c1
- 4 x H(+) [hydron] (outside): CHEBI:15378; formula H, charge 1; SMILES [H+]
Reaction SMILES (left to right): [1*]C1=C([2*])C(=O)C([3*])=C([4*])C1=O.NC(=O)C1=CN([C@@H]2O[C@H](COP(=O)([O-])OP(=O)([O-])OC[C@H]3O[C@@H](N4C=NC5=C4N=CN=C5N)[C@H](OP(=O)([O-])[O-])[C@@H]3O)[C@@H](O)[C@H]2O)C=CC1.[H+].[H+].[H+].[H+].[H+]>>[1*]C1=C(O)C([4*])=C([3*])C(O)=C1[2*].NC(=O)C1=CC=C[N+]([C@@H]2O[C@H](COP(=O)([O-])OP(=O)([O-])OC[C@H]3O[C@@H](N4C=NC5=C4N=CN=C5N)[C@H](OP(=O)([O-])[O-])[C@@H]3O)[C@@H](O)[C@H]2O)=C1.[H+].[H+].[H+].[H+]
Status: approved, transport across a membrane, chemically balanced.

These participants make up RHEA:57892: a quinone + NADPH + 5 H(+)(in) = a quinol + NADP(+) + 4 H(+)(out)
